One subsystem of Curated model of A. baumannii AYE (BioModels MODEL2406250007), a genome-scale metabolic model of Acinetobacter baumannii AYE: 2 reactions and 5 genes.

1. L lysine transport out via proton antiport reversible
   H+ [extracellular space] + L-Lysine [cytosol] <=> H+ [cytosol] + L-Lysine [extracellular space]
   Genes: ABAYE_RS01710 or ABAYE_RS11465 or ABAYE_RS13380 or ABAYE_RS06960

2. L-lysine transport via ABC system, EC 3.6.3.21
   ATP [cytosol] + H2O [cytosol] + L-Lysine [extracellular space] => ADP [cytosol] + H+ [cytosol] + L-Lysine [cytosol] + Phosphate [cytosol]
   Genes: ABAYE_RS11415

Subsystem: LYS transport